Kifap3 (MGI:MGI:107566)
Organism: Mus musculus
Type: Gene Ontology causal activity model

Annotated activities:
- Kifap3 has intraciliary transport particle B binding; occurs in metanephros [direct assay: PMID 12821668]
- Kifap3 has intraciliary transport particle B binding; occurs in retina [direct assay: PMID 12821668]
- Kifap3 has intraciliary transport particle B binding; occurs in testis [direct assay: PMID 12821668]
- Kifap3 acts causally upstream of or within negative regulation of apoptotic process [mutant phenotype: PMID 10793158]
- Kifap3 acts causally upstream of or within intracellular protein localization (occurs in cerebral cortex ventricular layer; occurs in neuroblast (sensu Vertebrata); primary input Cdh2) [mutant phenotype: PMID 15834408]
- Kifap3 acts causally upstream of or within negative regulation of cell population proliferation [mutant phenotype: PMID 15834408]
- Kifap3 acts causally upstream of or within positive regulation of calcium-dependent cell-cell adhesion [mutant phenotype: PMID 15834408]
- Kifap3 acts causally upstream of or within intracellular protein localization (occurs in neuroblast (sensu Vertebrata); occurs in cerebral cortex ventricular layer; primary input Ctnnd1) [mutant phenotype: PMID 15834408]
- Kifap3 has protein binding; input Cdh2; occurs in brain [physical interaction: PMID 15834408]
- Kifap3 has protein binding; input Kif3b; occurs in brain [physical interaction: PMID 15834408]
- Kifap3 has protein binding; input Ctnnb1; occurs in brain [physical interaction: PMID 15834408]
- Kifap3 has protein binding; input Kif17; occurs in retina [physical interaction: PMID 19384852]
- Kifap3 has protein binding; input Ctnnd1; occurs in brain [physical interaction: PMID 15834408]
Other statements:
- Kifap3 (located in Golgi apparatus (part of photoreceptor inner segment)) [direct assay: PMID 19384852]
- Kifap3 (located in axoneme (part of photoreceptor outer segment)) [direct assay: PMID 19384852]
- Kifap3 (located in ciliary basal body) [direct assay: PMID 19384852]
- Kifap3 (located in endoplasmic reticulum (part of photoreceptor inner segment)) [direct assay: PMID 19384852]
- Kifap3 (located in microtubule cytoskeleton (part of photoreceptor outer segment)) [direct assay: PMID 19384852]
- Kifap3 (located in periciliary membrane compartment (part of photoreceptor inner segment)) [direct assay: PMID 19384852]
- Kifap3 (located in photoreceptor connecting cilium) [direct assay: PMID 19384852]
- Kifap3 (part of kinesin II complex) [direct assay: PMID 19384852]